Compound: (-)-Spiroviolene
KEGG compound C21661

[Reactions]
* Geranylgeranyl diphosphate <=> (-)-Spiroviolene + Diphosphate (R11823, EC 4.2.3.158)
